Enzyme class EC 5.4.-.-: Isomerases > Intramolecular transferases

Members:

- EC 5.4.1.-: Transferring acyl groups
- EC 5.4.2.-: Phosphotransferases (phosphomutases)
- EC 5.4.3.-: Transferring amino groups
- EC 5.4.4.-: Transferring hydroxy groups
- EC 5.4.99.-: Transferring other groups
